SEED subsystem: Cinnamic Acid Degradation

In Escherichia coli Hca and Mhp enzymes catalyze the degradation of the aromatic compounds 3-phenylpropionate (PP) and cinnamic acid (CI) and allow the use of PP as sole carbon source.
Hca cluster encoding the dioxygenolytic pathway for initial catabolism of 3-phenylpropionic acid (PP) in Escherichia coli K-12 is composed of five catabolic genes arranged as a putative operon (hcaA1A2CBD) and two additional genes transcribed in the opposite direction that encode a potential permease (hcaT) and a regulator (hcaR). Sequence comparisons revealed that while hcaA1A2CD genes encode the four subunits of the 3-phenylpropionate dioxygenase, the hcaB gene codes for the corresponding cis-dihydrodiol dehydrogenase. The inducible expression of the hca genes requires the presence of the hcaR gene product, which acts as a transcriptional activator and shows significant sequence similarity to members of the LysR family of regulators.

Interestingly, the HcaA1A2CD and HcaB enzymes are able to oxidize not only PP to 3-(2,3-dihydroxyphenyl)propionate (DHPP) but also cinnamic acid (CI) to its corresponding 2,3-dihydroxy derivative. Further catabolism of DHPP requires the mhp-encoded meta fission pathway for the mineralization of 3-hydroxyphenylpropionate (3HPP). Expression in Salmonella typhimurium of the mhp genes alone or in combination with the hca cluster allowed the growth of the recombinant bacteria in 3-hydroxycinnamic acid (3HCI) and CA, respectively.

(CI) degradation = hcaA1A2CBD + hcaR + hcaT + mhpABCDEF

=========Variant codes:==============

1.0 - cinnamic acid (CI) degradation pathway is present;

2.0 - just 3-phenylpropionate degradation pathway, no CI catabolism genes

============REFERENCES:====================

1. Chalabaev S, Turlin E, Bay S, Ganneau C, Brito-Fravallo E, Charles JF, Danchin A, Biville F.
Cinnamic acid, an autoinducer of its own biosynthesis, is processed via Hca enzymes in Photorhabdus luminescens. Appl Environ Microbiol. 2008 Mar;74(6):1717-25. PMID: 18245247.

2. Díaz E, Ferrández A, García JL. Characterization of the hca cluster encoding the dioxygenolytic pathway for initial catabolism of 3-phenylpropionic acid in Escherichia coli K-12. J Bacteriol. 1998 Jun;180(11):2915-23. PMID: 9603882.

3. Torres, B., Porras, G., Garcia, J. L., Diaz, E. (2003). Regulation of the mhp Cluster Responsible for 3-(3-Hydroxyphenyl)propionic Acid Degradation in Escherichia coli. J. Biol. Chem. 278: 27575-27585

Literature:
Characterization of the hca cluster encoding the dioxygenolytic pathway for initial catabolism of 3-phenylpropionic acid in Escherichia coli K-12. Díaz E Journal of bacteriology 1998 Jun, PMID 9603882
Cinnamic acid, an autoinducer of its own biosynthesis, is processed via Hca enzymes in Photorhabdus luminescens. Chalabaev S Applied and environmental microbiology 2008 Mar, PMID 18245247